One subsystem of iJR904, a genome-scale metabolic model of Escherichia coli str. K-12 substr. MG1655: 9 reactions and 9 genes.

- S-Adenosyl-L-homocysteine + H2O <=> Adenosine + L-Homocysteine in the cytosol. Adenosylhomocysteinase (EC 3.3.1.1), no gene assigned. Rhea 21708, 21710; KEGG R00192; MetaNetX MNXR95492.
- 5-Methyltetrahydrofolate + L-Homocysteine => L-Methionine + 5,6,7,8-Tetrahydrofolate in the cytosol. Methionine synthase (EC 2.1.1.13), encoded by metH or metE. Rhea 11173, 11175; KEGG R00946; MetaNetX MNXR101481.
- ATP + H2O + L-Methionine => S-Adenosyl-L-methionine + Phosphate + Diphosphate in the cytosol. Methionine adenosyltransferase (EC 2.5.1.6), encoded by metK. Rhea 21082, 21081; KEGG R00177; MetaNetX MNXR101407.
- S-Adenosyl-L-homocysteine + H2O => Adenine + S-Ribosyl-L-homocysteine in the cytosol. S-adenosylhomocysteine nucleosidase (EC 3.2.2.9), encoded by mtn. Rhea 17806, 17808; KEGG R00194; MetaNetX MNXR95625.
- S-Ribosyl-L-homocysteine => 4,5-dihydroxy-2,3-pentanedione + L-Homocysteine in the cytosol. S-ribosylhomocysteine cleavage enzyme (EC 4.4.1.21), encoded by luxS. Rhea 17754, 17753; KEGG R01291; MetaNetX MNXR104026.
- 4,5-dihydroxy-2,3-pentanedione => H2O + 4-hydroxy-5-methyl-3(2H)-furanone in the cytosol. 4,5-dihydroxy-2,3-pentanedione cyclization (spontaneous), no gene assigned. MetaNetX MNXR97441.
- L-Homoserine + Succinyl-CoA => Coenzyme A + O-Succinyl-L-homoserine in the cytosol. Homoserine O-succinyltransferase (EC 2.3.1.46), encoded by metA. Rhea 22010, 22011; KEGG R01777; MetaNetX MNXR100741.
- L-Cysteine + O-Succinyl-L-homoserine => L-Cystathionine + H+ + Succinate in the cytosol. O-succinylhomoserine lyase (L-cysteine) (EC 2.5.1.48), encoded by metB. Rhea 20398, 20399; KEGG R03260; MetaNetX MNXR104380.
- L-Cystathionine + H2O => L-Homocysteine + Ammonium + Pyruvate in the cytosol. Cystathionine b-lyase (EC 4.4.1.8), encoded by metC or malY. Rhea 13967, 13965; KEGG R01286; MetaNetX MNXR96469.

Genes: mtn, metC, malY, metA, metK, metH, metE, luxS, metB

Subsystem: Methionine Metabolism